SynGO synapse annotation of CHRNA1
GO-CAM causal activity model. Organism: Homo sapiens.
Rationale: Fig.2: congenital myasthenic syndrome patient shows abnormal channel kinetics of motor endplate synapses. (The abnormal kinetic are traced back to a V249F mutation in the alpha1 subunit of the muscle type nAChR (Fig.3)) Fig.4: this effect on ch channel kinetics was confirmed recordings on heterologous expression of WT and V249F mutant receptors in HEK cells.. Experimental description: Data is on human motor end plates (EP) of congenital myasthenic syndrome patient.
Gene products: CHRNA1

Annotated activities:
1. transmitter-gated monoatomic ion channel activity involved in regulation of postsynaptic membrane potential, enabled by CHRNA1 [cell-based assay, knockout, over expression analysis, patch-clamp recording: PMID 9221765]
   occurs in: neuromuscular junction [PMID 9221765]